Butyrylthiocholine
Anopheles gambiae, Comparative Toxicogenomics Database, MeSH D002092

Interactions in context:
- ACE1 protein results in increased metabolism of Butyrylthiocholine analog (PMID 19607916)
